# ptena, phosphatase and tensin homolog A (Danio rerio)

Lipid-related gene in the LIPID MAPS Proteome Database (LMP012258). Gene ID 794088. UniProt Q6PC66.

Synonyms: zgc:73086; wu:fc52g04
GO function: magnesium ion binding (IEA); phosphatidylinositol-3,4,5-trisphosphate 3-phosphatase activity (IEA); phosphatidylinositol-3,4-bisphosphate 3-phosphatase activity (IEA); protein tyrosine phosphatase activity (IEA); protein tyrosine/serine/threonine phosphatase activity (IEA)
GO process: inositol phosphate dephosphorylation (IEA); negative regulation of cell migration (IEA); negative regulation of cell proliferation (IEA); negative regulation of focal adhesion assembly (IEA); negative regulation of protein kinase B signaling (IEA); phosphatidylinositol dephosphorylation (IEA); regulation of protein stability (IEA)
Domains: Bifunctional phosphatidylinositol trisphosphate phosphatase/dual specificity phosphatase PTEN; C2 domain; Dual specificity phosphatase, catalytic domain; Protein-tyrosine phosphatase, active site; Protein-tyrosine phosphatase-like; Tensin phosphatase, C2 domain; Tensin phosphatase, lipid phosphatase domain